SynGO synapse annotation of Lrrc4
Organism: Rattus norvegicus
Type: Gene Ontology causal activity model
Rationale: LRRC4 interacts with netrin-G CAMs through its ectodomain in an isoform-specific manner. LRRC4 localizes to the postsynaptic side of excitatory synapses. LRRC4 expression in heterologous cells induces functional presynaptic differentiation in contacting neurites. Direct aggregation of LRRC4 on the dendritic surface induces clustering of excitatory postsynaptic proteins.. Experimental description: Methods Immunoelectron microscopy. For quantitative electron microscopy, we used two immunoreacted sections from each of two rats labeled with secondary antibody to rabbit Fab fragments coupled to 10 nm gold particles (British BioCell). Coculture assay. Coculture assays were performed essentially as described (17,18). (ref. 17) Cell Culture. Hippocampal neuron cultures were prepared from E18 rat embryos. DNA constructs. Full-length mouse NGL-2 (DQ177325, aa 1-652; from a brain cDNA library; Clontech) and NGL-2 ΔC (1-649) were subcloned into pEGFP-N1.
Gene products: Lrrc4

Annotated activities:
1. activity of Lrrc4 [cell-based assay, confocal microscopy, electron microscopy, immunodetection assay, over expression analysis: PMID 16980967]
   part of: synaptic membrane adhesion (occurs in hippocampal formation) [PMID 16980967]